Relations of Homo sapiens LDLRAD4 in Comparative Toxicogenomics Database, through Pathway Commons
This database curates links between chemicals and genes. Its gene-to-gene pairs are inferred by rule, often only because both genes are linked to the same chemical, so the cited papers may not show a direct effect.

LDLRAD4 has its expression controlled by ESR2 [PMID 19059307]; TGFB1 [PMID 30165855].
LDLRAD4 is affected by (-)-demecolcine [PMID 23649840]; 17beta-estradiol [PMID 19619570, 30165855]; 2,3,7,8-tetrachlorodibenzodioxine [PMID 19619570, 20106945, 21632981, 32109520, 33387578]; Aflatoxin B2 alpha [PMID 30157460]; BKM120 [PMID 36139627]; Licochalcone B [PMID 33647349]; N(alpha)-methyl-L-tryptophan [PMID 31054353]; N-methyl-4-phenylpyridinium [PMID 24810058]; O-methyleugenol [PMID 32234424]; Rosiglitazone [PMID 16982809]; Selenium [PMID 19244175]; Vincristine [PMID 23649840]; aflatoxin B1 [PMID 20106945, 27153756, 30157460]; all-trans-retinoic acid [PMID 23724009]; amphotericin B [PMID 28534445]; aristolochic acid A [PMID 33212167]; benzo[a]pyrene [PMID 19770486, 20064835, 20106945, 21714911, 22316170, 27901495 and 2 more]; benzo[e]pyrene [PMID 30157460]; biochanin A [PMID 12111696]; bisphenol A [PMID 25181051, 30951980, 31715268]; copper(II) sulfate [PMID 19549813]; cyclosporin A [PMID 20106945, 27989131]; dexamethasone [PMID 25047013]; doxorubicin [PMID 29803840]; ethyl methanesulfonate [PMID 23649840].
LDLRAD4 is affected by formaldehyde [PMID 23649840]; leflunomide [PMID 28988120]; methapyrilene [PMID 30157460]; paracetamol [PMID 29067470, 33387578]; pentanal [PMID 26079696]; progesterone [PMID 17404688]; raloxifene hydrochloride [PMID 19059307]; rotenone [PMID 29955902]; silicon dioxide [PMID 25895662]; sodium arsenite [PMID 28589171]; sotorasib [PMID 36139627]; sunitinib [PMID 31533062]; tamoxifen [PMID 14699072, 19059307]; trametinib [PMID 36139627]; tris(2-butoxyethyl) phosphate [PMID 29024780]; valproic acid [PMID 23179753, 25979313, 27188386, 28001369, 29154799].